Pathway figure: Antioxidant defense in the circulation
Paper: Metabolic adaptations in cancer progression. Yiming Peng-Winkler, et al. Physiol Rev. 2026 Jan 01;106(1). PMC7618854, F5
Possible Homo sapiens genes, matched automatically to the figure's text: G6PD, IDH2, SHMT2, ALDH1L2, MTHFD1

Caption: In the blood stream, cancer cells are exposed to reactive oxygen species (ROS), which needs to be buffered by antioxidant metabolic pathways that produce the cofactor nicotinamide adenine dinucleotide phosphate (NADPH) to regenerate glutathione (GSH) from its oxidized form (GSSH). In contrast, the metabolic environment in the lymphatic system protects from oxidative cell death. Dashed arrows indicate that not all steps of this pathway are shown. Grey dashed arrow between lipids and NADPH indicate that they are linked via an unknown mechanism. PPP, Pentose phosphate pathway; G6PD, Glucose-6-phosphate dehydrogenase; ME, Malic enzyme; IDH2, Isocitrate dehydrogenase 2; FAO, Fatty acid oxidation; PHGDH, Phosphoglycerate dehydrogenase; THF, Tetrahydrofolate; SHMT2, Serine hydroxymethyltransferase 2; MTHF, Methylenetetrahydrofolate; MTHFD1, Methylenetetrahydrofolate dehydrogenase; ALDH1L2, Aldehyde dehydrogenase 1 L2
